Curated chemical-gene interactions, Comparative Toxicogenomics Database
Organism: Coturnix japonica

The compound results in increased expression of mRNA:
- INSR (PMID 17618942)

Compound: Testosterone (MeSH D013739)
